Ortholog: aminopeptidase N
KEGG ortholog K11140
Symbol: ANPEP, CD13
EC: 3.4.11.2

## Reactions catalysed
  Cys-Gly + H2O <=> L-Cysteine + Glycine (R00899)
  R-S-Cysteinylglycine + H2O <=> S-Substituted L-cysteine + Glycine (R04951)

## Pathways
  Glutathione metabolism (map00480)
  Metabolic pathways (map01100)
  Phagosome (map04145)
  Renin-angiotensin system (map04614)
  Hematopoietic cell lineage (map04640)

## Functional classification
  KEGG Orthology (KO) > Brite Hierarchies > Protein families: metabolism > Peptidases and inhibitors
  KEGG Orthology (KO) > Brite Hierarchies > Protein families: genetic information processing > Membrane trafficking
  KEGG Orthology (KO) > Brite Hierarchies > Protein families: signaling and cellular processes > Exosome
  KEGG Orthology (KO) > Brite Hierarchies > Protein families: signaling and cellular processes > CD molecules
  Enzymes > 3. Hydrolases > 3.4  Acting on peptide bonds (peptidases) > 3.4.11  Aminopeptidases > 3.4.11.2  membrane alanyl aminopeptidase
  Peptidases and inhibitors > Metallo peptidases > Family M1
  Membrane trafficking > Endoplasmic reticulum (ER) - Golgi transport > Forward pathways > ER-Golgi intermediate compartment (ERGIC) proteins
  Exosome > Exosomal proteins > Exosomal proteins of microglial cells
  CD molecules > Proteins

## Genes in model organisms
  Homo sapiens (human): ANPEP
  Mus musculus (house mouse): Anpep
  Drosophila melanogaster (fruit fly): CG11951, Dmel_CG11956, superdeath, X:10657680..>10660671 CG2111, CG31233, CG31343, CG31445, CG3502, CG9806
  Caenorhabditis elegans (nematode): anp-1
  Rattus norvegicus (rat): Anpep
  Danio rerio (zebrafish): LOC100004744, anpepb.1, anpepla, anpepa

## References
  Olsen J et al. Complete amino acid sequence of human intestinal aminopeptidase N as deduced from cloned cDNA. FEBS Lett 238:307-14 (1988) PMID:2901990
  Benbacer L et al. Interspecies aminopeptidase-N chimeras reveal species-specific receptor recognition by canine coronavirus, feline infectious peritonitis virus, and transmissible gastroenteritis virus. J Virol 71:734-7 (1997) PMID:8985407
